NQO2 (Homo sapiens): relations recorded in Comparative Toxicogenomics Database
Gene-to-gene relations here were derived automatically, often by joining two papers through a shared chemical. They need not mean that one gene acts on the other.

NQO2 catalyses a step that follows the step catalysed by CYP1A1 [PMID 29281794, 31629065]; CYP1A2 [PMID 29281794, 31629065]; CYP1B1 [PMID 29281794, 31629065]; CYP2A13 [PMID 29281794, 31629065]; CYP2A6 [PMID 29281794, 31629065]; CYP2B6 [PMID 29281794, 31629065]; CYP2C18 [PMID 29281794, 31629065]; CYP2C19 [PMID 29281794, 31629065]; CYP2C8 [PMID 15155557, 17286541, 28478157, 29281794, 31629065]; CYP2C9 [PMID 12401345, 15155557, 24104198, 24246759, 25084468, 29281794 and 3 more]; CYP2D6 [PMID 24246759, 28478157, 29281794, 31629065]; CYP2E1 [PMID 29281794, 31629065]; CYP3A4 [PMID 28478157, 29281794, 31629065]; CYP3A5 [PMID 29281794, 31629065]; CYP3A7 [PMID 29281794, 31629065]; GSTP1 [PMID 24246759, 29281794].
NQO2 controls consumption of 2,6-dichloroindophenol [PMID 20399199, 29281794]; 3-(4,5-dimethylthiazol-2-yl)-2,5-diphenyltetrazolium bromide [PMID 29281794]; 4'-hydroxydiclofenac [PMID 29281794]; N-acetyl-1,4-benzoquinone imine [PMID 29281794]; N-ribosylnicotinamide [PMID 20399199, 29281794]; carbamazepine [PMID 29281794]; clozapine [PMID 29281794]; mefenamic acid [PMID 29281794]; menadione [PMID 20399199, 29281794]; ubiquinone-1 [PMID 20399199].
NQO2 controls expression of AKT1 [PMID 24968355]; BCL2 [PMID 19661309]; RELA [PMID 19661309].
NQO2 has its expression controlled by NOG [PMID 27188386].
NQO2 has its state changed by ABCB1 [PMID 15112361, 15350128]; SLC22A1 [PMID 15350128, 24947867]; SLCO1A2 [PMID 15350128, 24947867]; SLCO1B1 [PMID 15350128, 24947867]; SLCO1B3 [PMID 15350128, 24947867]; SLCO2A1 [PMID 15350128, 24947867]; SLCO2B1 [PMID 15350128, 24947867]; SLCO5A1 [PMID 15350128, 24947867].
NQO2 is affected by 17beta-estradiol [PMID 19167446, 22217510]; 2,3,7,8-tetrachlorodibenzodioxine [PMID 11154737, 20106945, 21632981, 21889950]; 4,4'-sulfonyldiphenol [PMID 34186270]; Arsenic Trioxide [PMID 21461292]; Bisphenol B [PMID 34186270]; CGP 52608 [PMID 28238834]; Enterolactone [PMID 19167446]; Lactic Acid [PMID 30851411]; Resveratrol [PMID 15993843, 16759640, 19167446, 20399199, 23953689, 24968355 and 1 more]; T-2 toxin [PMID 34581912]; Zinc deficiency [PMID 16979875, 18593933]; aflatoxin B1 [PMID 20106945, 27153756]; all-trans-retinoic acid [PMID 20488242, 33167477]; amodiaquine [PMID 29281794]; benzo[a]pyrene [PMID 20106945, 21632981, 21715664, 27901495]; beta-naphthoflavone [PMID 19737606]; bisphenol A [PMID 34186270, 37567409]; bisphenol F [PMID 34186270]; bortezomib [PMID 20977926]; chenodeoxycholic acid [PMID 32152650]; chloroquine; chrysoeriol [PMID 20399199]; clozapine [PMID 29281794]; copper(II) sulfate [PMID 19549813]; coumestrol [PMID 19167446].
NQO2 is affected by cyclosporin A [PMID 19770486, 20106945, 25562108, 27989131, 32152650]; deoxycholic acid [PMID 32152650]; diethylstilbestrol [PMID 36621641]; dipotassium bis[mu-tartrato(4-)]diantimonate(2-) trihydrate [PMID 28713220]; dorsomorphin [PMID 27188386]; entinostat [PMID 26272509, 27188386]; glycochenodeoxycholic acid [PMID 32152650]; glycocholic acid [PMID 32152650]; glycodeoxycholic acid [PMID 32152650]; hesperetin; hydrogen peroxide [PMID 18951874]; isotretinoin [PMID 20436886]; ivermectin [PMID 32959892]; mefenamic acid [PMID 29281794]; melatonin [PMID 20399199, 22289031]; methyl methanesulfonate [PMID 23649840]; methylarsonous acid [PMID 24625837]; methylmercury chloride [PMID 28001369]; nickel sulfate [PMID 22714537]; norethisterone acetate [PMID 22217510]; panobinostat [PMID 26272509, 27188386]; paraquat [PMID 22289031]; phenylmercury acetate [PMID 26272509, 27188386]; phorbol 13-acetate 12-myristate [PMID 16979875]; primaquine.
NQO2 is affected by pterostilbene [PMID 24936659]; quercetin [PMID 18996184, 21632981]; quinacrine; sarin [PMID 19522546]; sodium arsenite [PMID 22714537, 24516582, 25879800, 28713220]; sulforaphane [PMID 26833863]; tacrine [PMID 29281794]; tert-butyl hydroperoxide [PMID 15336504]; theophylline [PMID 18951874]; trichostatin A [PMID 24935251, 28542535]; valproic acid [PMID 17292431, 23179753, 24383497, 24935251, 25979313, 26272509 and 3 more]; vorinostat [PMID 17593366].
NQO2 is in a complex with AKT1 [PMID 24968355]; RORA.